Relations of Homo sapiens HMGXB4 in Comparative Toxicogenomics Database, through Pathway Commons
This database curates links between chemicals and genes. Its gene-to-gene pairs are inferred by rule, often only because both genes are linked to the same chemical, so the cited papers may not show a direct effect.

HMGXB4 is affected by CGP 52608 [PMID 28238834]; FR900359 [PMID 37730182]; Selenium [PMID 19244175]; Vitamin E [PMID 19244175]; acrolein [PMID 32699268]; acrylamide [PMID 28959563, 32763439]; all-trans-retinoic acid [PMID 33167477]; alpha-pinene [PMID 32699268]; amiodarone [PMID 19774075]; aristolochic acid A [PMID 33212167]; benzo[a]pyrene [PMID 27901495]; benzo[a]pyrene diol epoxide I [PMID 20382639, 26238291]; cadmium dichloride [PMID 26472689]; caffeine [PMID 35688186]; coumarin [PMID 35688186]; cyclosporin A [PMID 25562108]; doxorubicin [PMID 29803840]; formaldehyde [PMID 20655997]; geraniol [PMID 27683099]; hydralazine [PMID 17183730]; leflunomide [PMID 28988120]; ozone [PMID 32699268]; valproic acid [PMID 17183730, 21427059, 23179753, 25192806, 25979313, 29154799]; volatile organic compound [PMID 32699268].
HMGXB4 is in a complex with RORA.